Methylglyoxal degradation in Enterobacter sp. (strain 638)

Class: Secondary metabolite metabolism

Sub-pathway: (R)-lactate from methylglyoxal
Step 2 of 2: Hydroxyacylglutathione hydrolase, gene gloB (Ent638_0746), UniProt A4W6V2, EC 3.1.2.6
  an S-(2-hydroxyacyl)glutathione + H2O = a 2-hydroxy carboxylate + glutathione + H(+) [RHEA:21864]
  Cofactors: Zn(2+)
  Evidence for the pathway: by sequence model
